Organism: Francisella tularensis subsp. holarctica (strain LVS)

Member: N-acetylmuramic acid 6-phosphate etherase, gene murQ (FTL_0299), UniProt Q2A5B0, EC 4.2.1.126
  N-acetyl-D-muramate 6-phosphate + H2O = N-acetyl-D-glucosamine 6-phosphate + (R)-lactate [RHEA:26410]
  Evidence for the pathway: by sequence model

Pathway: peptidoglycan recycling (cell wall biogenesis) in Francisella tularensis subsp. holarctica (strain LVS).
